EC 2.5.1.18: glutathione transferase (BRENDA) (part 20 of 27)

Protein in Synechococcus elongatus: strain PCC 6301 [Wiktelius 2007]; PCC 6301 [Feil 2009]
Substrates and products in Synechococcus elongatus: glutathione + 1,2-epoxy-3-(p-nitrophenoxy)propane -> ? [Wiktelius 2007]; glutathione + 1-chloro-2,4-dinitrobenzene -> S-(2,4-dinitrophenyl)-glutathione + HCl [Wiktelius 2007]; glutathione + 4-chloro-7-nitrobenzo-2-oxa-1,3-diazole -> ? [Wiktelius 2007]; glutathione + 4-nitrobenzylchloride -> ? [Wiktelius 2007]; glutathione + allyl-isothiocyanate -> ? [Wiktelius 2007]; glutathione + cumene hydroperoxide -> ? [Wiktelius 2007]; glutathione + cyclohexyl-isothiocyanate -> ? [Wiktelius 2007]; glutathione + ethacrynic acid -> ? [Wiktelius 2007]; glutathione + phenethyl-isothiocyanate -> ? [Wiktelius 2007]; glutathione + propyl-isothiocyanate -> ? [Wiktelius 2007]; glutathione + sulforaphane -> ? [Wiktelius 2007]; no activity with 1,2-dichloro-4-nitrobenzene, iodomethane, 1-iodopenthane, H2O2, trans-2-nonenal, and dichloromethane [Wiktelius 2007]
Inhibitors (-) in Synechococcus elongatus: Cibacron blue [Wiktelius 2007]; hexyl glutathione [Wiktelius 2007]
IC50 in Synechococcus elongatus: 0.00005 mM for Cibacron blue (at 30°C in 0.1 M potassium phosphate buffer) [Wiktelius 2007]; 0.15 mM for hexyl glutathione (at 30°C in 0.1 M potassium phosphate buffer) [Wiktelius 2007]
KM in Synechococcus elongatus: 0.084 mM for glutathione (at 30°C in 0.1 M potassium phosphate buffer) [Wiktelius 2007]; 0.75 mM for phenethyl-isothiocyanate (at 30°C in 0.1 M potassium phosphate buffer) [Wiktelius 2007]
kcat in Synechococcus elongatus: 48.7 s-1 for glutathione (at 30°C in 0.1 M potassium phosphate buffer) [Wiktelius 2007]; 63.4 s-1 for phenethyl-isothiocyanate (at 30°C in 0.1 M potassium phosphate buffer) [Wiktelius 2007]
Specific activity in Synechococcus elongatus: 0.1 µmol/min/mg (using 4-nitrobenzylchloride as a substrate) [Wiktelius 2007]; 0.17 µmol/min/mg (using 1-chloro-2,4-dinitrobenzene as a substrate) [Wiktelius 2007]; 0.27 µmol/min/mg (using ethacrynic acid as a substrate) [Wiktelius 2007]; 0.42 µmol/min/mg (using 1,2-epoxy-3-(p-nitrophenoxy)propane as a substrate) [Wiktelius 2007]; 0.75 µmol/min/mg (using cumene hydroperoxide as a substrate) [Wiktelius 2007]; 5.26 µmol/min/mg (using 4-chloro-7-nitrobenzo-2-oxa-1,3-diazole as a substrate) [Wiktelius 2007]; 6 µmol/min/mg (using propyl-isothiocyanate as a substrate) [Wiktelius 2007]; 15 µmol/min/mg (using allyl-isothiocyanate as a substrate) [Wiktelius 2007]; 21 µmol/min/mg (using cyclohexyl-isothiocyanate as a substrate) [Wiktelius 2007]; 26 µmol/min/mg (using sulforaphane as a substrate) [Wiktelius 2007]; 102 µmol/min/mg (using phenethyl-isothiocyanate as a substrate) [Wiktelius 2007]
Crystal structure in Synechococcus elongatus: purified recombinant enzyme, sitting-drop vapour-diffusion method, 100 nl of 3 mg/ml protein solution is mixed with 100 nl of reservoir solution containing 20% w/v PEG 6000, 0.2 M CaCl2 and 100 mM HEPES buffer, pH 7.5 or 100 mM MES buffer, pH 6.5, 5 days, second variant by hanging-drop vapour-diffusion method, 0.002 ml protein solution are mixed with an equal volume of reservoir solution containing 13-18% w/v PEG 6000, 0.2 M CaCl2 and 100 mM MES buffer, pH 6.5, equilibration against 1 ml reservoir solution, 3 weeks, X-ray diffraction structure determination and analysis at 2.0 A resolution, molecular replacement [Feil 2009]
Cloning in Synechococcus elongatus: expression in Escherichia coli [Feil 2009]
Purification in Synechococcus elongatus: glutathione Sepharose column chromatography [Wiktelius 2007]; recombinant enzyme from Escherichia coli by glutathione affinity chromatography and dialysis [Feil 2009]
Names used in Synechococcus elongatus: Chi class GST [Wiktelius 2007]; Chi GST [Feil 2009]; glutathione S-transferase [Feil 2009]; GST [Feil 2009]

Protein in Macaca fascicularis: crab-eating monkey [Asaoka 1977a]; cynomolgus monkey [Cannady 2006]; A0A023JBX1, A0A023JBX8, A0A023JCA5, A0A023JCC0, A0A023JCF9, A0A023JCM9, A0A023JCN4, A0A023JCQ9, A0A023JCR5, GSTA4 (G7P4V9), GSTS1 (G7P5X8), GSTM3 (Q2PFL7) (A0A023JBX1: isoform GSTA5; A0A023JBX8: isoform GSTO2; A0A023JCA5: isoform GSTA3; A0A023JCC0: isoform GSTT1; A0A023JCF9: isoform GSTM2; A0A023JCM9: isoform GSTM4; A0A023JCN4: isoform GSTT2; A0A023JCQ9: isoform GSTK1; A0A023JCR5: isoform GSTP1; GSTA4 (G7P4V9): isoform GSTA4; GSTS1 (G7P5X8): isoform GSTS1; GSTM3 (Q2PFL7): isoform GSTM3) [Uno 2013]
Substrates and products in Macaca fascicularis: glutathione + 1-chloro-2,4-dinitrobenzene -> chloride + 2,4-dinitrophenyl-glutathione [Cannady 2006]; glutathione + cryptophycin 52 -> ? (conjugation with the R-stereoisomer) [Cannady 2006]; glutathione + cryptophycin 53 -> ? (conjugation with the S-stereoisomer) [Cannady 2006]; 1,2-epoxy-3-(4-nitrophenoxy)propane + glutathione -> ? [Uno 2013]; 1-chloro-2,4-dinitrobenzene + glutathione -> ? [Uno 2013]
KM in Macaca fascicularis: kinetics, single-enzyme Michaelis-Menten model [Cannady 2006]
Specific activity in Macaca fascicularis: 0.318 µmol/min/mg [Cannady 2006]
Localisation in Macaca fascicularis: cytosol [Cannady 2006, Uno 2013]
Source tissue in Macaca fascicularis: brain (distribution in brain) [Asaoka 1977a]; commercial preparation (liver enzyme) [Cannady 2006]; liver (commercial enzyme preparation) [Cannady 2006]; adrenal gland [Uno 2013]; brain [Uno 2013]; heart [Uno 2013]; jejunum [Uno 2013]; kidney [Uno 2013]; liver [Uno 2013]; lung [Uno 2013]; testis [Uno 2013]
pH optimum in Macaca fascicularis: 7.4 (assay at) [Cannady 2006]
Temperature optimum in Macaca fascicularis: 37 °C (assay at) [Cannady 2006]
Names used in Macaca fascicularis: cGST [Cannady 2006]; glutathione S-transferase [Cannady 2006]; glutathione-S-transferase [Uno 2013]; GSTA3 (isoform) [Uno 2013]; GSTA4 (isoform) [Uno 2013]; GSTA5 (isoform) [Uno 2013]; GSTK1 (isoform) [Uno 2013]; GSTM2 (isoform) [Uno 2013]; GSTM3 (isoform) [Uno 2013]; GSTM4 (isoform) [Uno 2013]; GSTO2 (isoform) [Uno 2013]; GSTP1 (isoform) [Uno 2013]; GSTS1 (isoform) [Uno 2013]; GSTT1 (isoform) [Uno 2013]; GSTT2 (isoform) [Uno 2013]

Protein in Anopheles gambiae: GSTE2 (Q7PVS6) [Muleya 2008]; GstD1 (Q93113) (epsilon class isozyme agGSTe2) [Wang 2008b]
Natural substrates and products in Anopheles gambiae: 1,1,1-trichloro-2,2-bis-(4-chlorophenyl)ethane + glutathione -> ? (detoxification of the insecticide DDT, especially by isozyme agGSTe2) [Wang 2008b]
Substrates and products in Anopheles gambiae: glutathione + 1-chloro-2,4-dinitrobenzene -> S-(2,4-dinitrophenyl)glutathione + HCl [Muleya 2008]; 1,1,1-trichloro-2,2-bis-(4-chlorophenyl)ethane + glutathione -> 1,1-dichloro-2,2-bis-(4-chlorophenyl)ethylene + ? (i.e. DDT, modeling of DDT into the putative DDT-binding pocket, catalytic mechanism of isozyme agGSTe2 that shows high activity through the inclination of the upper part of H4 helix, H4'' helix, which brings residues Arg112, Glu116, and Phe120 closer to the GSH-binding site resulting in a more efficient GS- stabilizing hydrogen-bond-network and higher DDT-binding affinity, overview; product: product formation through an elimination reaction triggered by the nucleophilic attack of the thiolate group of GS- on the beta-hydrogen of DDT) [Wang 2008b]; agGSTe2 has a long narrow cleft at the interface of the N- and C-domains, in which a GSH molecule tightly fits, binding of glutathione does not induce significant conformational changes in the isozyme agGSTe2 protein, structure, overview [Wang 2008b]
Inhibitors (-) in Anopheles gambiae: 11(13)germacratrien-12,6-olide (55% inhibition at 0.033 mM) [Muleya 2008]; 2-(3,4-dihydroxyphenyl)-3,4-dihydro-2H-chromene-3,7-diol (85% inhibition at 0.1 mM) [Muleya 2008]; 3-(3,4-dihydroxybenzoyl)-4-hydroxy-8-methyl-5,7-bis(3-methylbut-2-enyl)-8-(4-methylpent-3-enyl)bicyclo[3.3.1]nonane-2,9-dione (95% inhibition at 0.033 mM) [Muleya 2008]; 4-[3-(5,5-dimethyl-4-oxo-4,5-dihydrofuran-2-yl)-3-hydroxybutoxy]-7H-furo[3,2-g]chromen-7-one (45% inhibition at 0.1 mM) [Muleya 2008]; 5,8-dihydroxy-1-(hydroxymethyl)naphtho[2,3-c]furan-4,9-dione (98.5% inhibition at 0.1 mM) [Muleya 2008]; 5,8-dihydroxy-1-methylnaphtho[2,3-c]furan-4,9-dione (85% inhibition at 0.1 mM) [Muleya 2008]; epiphyllocoumarin (95% inhibition at 0.1 mM) [Muleya 2008]; Ethacrynic acid (complete inhibition at 0.1 mM) [Muleya 2008]; geshoidin (85% inhibition at 0.1 mM) [Muleya 2008]; knipholone anthrone (95% inhibition at 0.1 mM) [Muleya 2008]; prinoidin (70% inhibition at 0.1 mM) [Muleya 2008]; S-hexylglutathione (inhibitor binding does not induce significant conformational changes in the protein) [Wang 2008b]
IC50 in Anopheles gambiae: 0.0014 mM for Ethacrynic acid [Muleya 2008]; 0.0015 mM for epiphyllocoumarin [Muleya 2008]; 0.0035 mM for knipholone anthrone [Muleya 2008]; 0.004 mM for 5,8-dihydroxy-1-methylnaphtho[2,3-c]furan-4,9-dione [Muleya 2008]; 0.0043 mM for 5,8-dihydroxy-1-(hydroxymethyl)naphtho[2,3-c]furan-4,9-dione [Muleya 2008]; 0.0048 mM for 3-(3,4-dihydroxybenzoyl)-4-hydroxy-8-methyl-5,7-bis(3-methylbut-2-enyl)-8-(4-methylpent-3-enyl)bicyclo[3.3.1]nonane-2,9-dione [Muleya 2008]
KM in Anopheles gambiae: 0.00026 mM for 1-chloro-2,4-dinitrobenzene [Muleya 2008]; 0.00219 mM for glutathione [Muleya 2008]
kcat in Anopheles gambiae: 0.098 s-1 for 1-chloro-2,4-dinitrobenzene [Muleya 2008]; 0.2 s-1 for glutathione [Muleya 2008]
Subunits in Anopheles gambiae: agGSTe2 is a canonical GST fold with a highly conserved N-domain and a less conserved C-domain, isozyme agGSTe2 amino acid sequence and secondary structure comparisons, overview [Wang 2008b]
Molecular weight in Anopheles gambiae: 24000 Da (SDS-PAGE) [Muleya 2008]
Crystal structure in Anopheles gambiae: three agGSTe2 crystal structures including one apo form and two binary complex forms with the co-factor glutathione or the inhibitor S-hexylglutathione, sitting-drop vapor diffusion, 20°C, protein solution is mixed with an equal volume of a reservoir solution, containing 0.1 M Bis-Tris buffer, pH 6.5, and 25% w/v PEG 3350 for the apoenzyme crystallization, or for the enzyme-glutathione complex containing 0.2 M ammonium acetate, 0.1 M sodium acetate buffer, pH 4.6, and 30% w/v PEG 4000, or for the enzyme-inhibitor complex containing 0.2 M sodium iodide and 20% w/v PEG 3350, pH 6.9, 3 weeks, X-ray diffraction structure determination and analysis at 1.4-2.2 A resolution, molecular replacement method [Wang 2008b]
Cloning in Anopheles gambiae: expressed in Escherichia coli strain Origami (DE3) [Muleya 2008]
Purification in Anopheles gambiae: glutathione Seharose 4B column chromatography [Muleya 2008]
Names used in Anopheles gambiae: Epsilon glutathione S-transferase [Muleya 2008]; GSTE2 [Muleya 2008]; agGSTe2 [Wang 2008b]; epsilon class GST [Wang 2008b]; glutathione S-transferase [Wang 2008b]; GST [Wang 2008b]

Protein in Agrobacterium tumefaciens: gene Atu3701 encoding an eta class GST, i.e. AtuGSTH1-1 [Skopelitou 2012]
Reaction and mechanism in Agrobacterium tumefaciens: RX + glutathione = HX + R-S-glutathione (catalytic mechanism of isozyme GSTH1-1) [Skopelitou 2012]
Substrates and products in Agrobacterium tumefaciens: 1-chloro-2,4-dinitrobenzene + glutathione -> S-(2,4-dinitrophenyl)glutathione + HCl [Skopelitou 2012]; 2-hydroxyethyl disulfide + glutathione -> ? [Skopelitou 2012]; AtuGSTH1-1 exhibits significant transferase activity against the common substrates aryl halides, as well as very high peroxidase activity towards organic hydroperoxides [Skopelitou 2012]
Inhibitors (-) in Agrobacterium tumefaciens: S-(p-nitrobenzyl)-glutathione [Skopelitou 2012]
KM in Agrobacterium tumefaciens: steady-state Michaelis-Menten kinetic analysis of AtuGSTH1-1 [Skopelitou 2012]; 0.085 mM for glutathione (pH 6.5, 37°C, recombinant AtuGSTH1-1 mutant F22A, with 1-chloro-2,4-dinitrobenzene) [Skopelitou 2012]; 0.14 mM for glutathione (pH 6.5, 37°C, recombinant AtuGSTH1-1 mutant S25A, with 1-chloro-2,4-dinitrobenzene) [Skopelitou 2012]; 0.3 mM for glutathione (pH 6.5, 37°C, recombinant AtuGSTH1-1, with 1-chloro-2,4-dinitrobenzene) [Skopelitou 2012]; 0.34 mM for glutathione (pH 6.5, 37°C, recombinant AtuGSTH1-1 mutant R187A, with 1-chloro-2,4-dinitrobenzene) [Skopelitou 2012]; 1.5 mM for 1-chloro-2,4-dinitrobenzene (pH 6.5, 37°C, recombinant AtuGSTH1-1) [Skopelitou 2012]; 1.7 mM for glutathione (pH 6.5, 37°C, recombinant AtuGSTH1-1, with 2-hydroxyethyl disulfide) [Skopelitou 2012]; 1.9 mM for 1-chloro-2,4-dinitrobenzene (pH 6.5, 37°C, recombinant AtuGSTH1-1 mutant S25A) [Skopelitou 2012]; 3.2 mM for 1-chloro-2,4-dinitrobenzene (pH 6.5, 37°C, recombinant AtuGSTH1-1 mutant F22A) [Skopelitou 2012]; 4.1 mM for 2-hydroxyethyl disulfide (pH 6.5, 37°C, recombinant AtuGSTH1-1) [Skopelitou 2012]; 7.1 mM for 1-chloro-2,4-dinitrobenzene (pH 6.5, 37°C, recombinant AtuGSTH1-1 mutant R187A) [Skopelitou 2012]
kcat in Agrobacterium tumefaciens: 0.04 s-1 for 2-hydroxyethyl disulfide (pH 6.5, 37°C, recombinant AtuGSTH1-1) [Skopelitou 2012]; 0.04 s-1 for glutathione (pH 6.5, 37°C, recombinant AtuGSTH1-1, with 2-hydroxyethyl disulfide) [Skopelitou 2012]; 0.53 s-1 for 1-chloro-2,4-dinitrobenzene (pH 6.5, 37°C, recombinant AtuGSTH1-1) [Skopelitou 2012]; 0.53 s-1 for glutathione (pH 6.5, 37°C, recombinant AtuGSTH1-1, with 1-chloro-2,4-dinitrobenzene) [Skopelitou 2012]
kcat/KM in Agrobacterium tumefaciens: 0.01 mM-1 s-1 for 2-hydroxyethyl disulfide (pH 6.5, 37°C, recombinant AtuGSTH1-1) [Skopelitou 2012]; 0.01 mM-1 s-1 for glutathione (pH 6.5, 37°C, recombinant AtuGSTH1-1, with 2-hydroxyethyl disulfide) [Skopelitou 2012]; 0.36 mM-1 s-1 for 1-chloro-2,4-dinitrobenzene (pH 6.5, 37°C, recombinant AtuGSTH1-1) [Skopelitou 2012]; 0.36 mM-1 s-1 for glutathione (pH 6.5, 37°C, recombinant AtuGSTH1-1, with 1-chloro-2,4-dinitrobenzene) [Skopelitou 2012]
Function in Agrobacterium tumefaciens: AtuGSTH1-1 lacks the classic catalytic essential residues (Tyr, Ser, Cys) and has instead of the classic catalytic residues, an Arg residue (Arg34), an electron-sharing network, and a bridge of a network of water molecules may form the basis of the catalytic mechanism, Phe22, Ser25, and Arg187 are additional important residues for the enzyme's catalytic efficiency and specificity, overview. GSH binding site, G-site, and electrophilic binding site, H-site, structures, overview. In contrast to other GSTs where the H-site involves C-terminal domain residues, interactions in AtuGSTH1-1 are mainly provided by Arg187 and the long turn between strand b1 andhelix H1, residues 25-33 [Skopelitou 2012]; physiological function (AtuGSTH1-1 may play an important regulatory role in stress defence mechanism) [Skopelitou 2012]
Localisation in Agrobacterium tumefaciens: cytosol [Skopelitou 2012]
Variants in Agrobacterium tumefaciens: F22A (site-directed mutagenesis, the mutant shows reduced glutathione transferase activity and increased glutatione peroxidase activity compared to the wild-type GSTH1-1) [Skopelitou 2012]; R187A (site-directed mutagenesis, the mutant shows reduced glutathione transferase activity and reduced glutatione peroxidase activity compared to the wild-type GSTH1-1) [Skopelitou 2012]; R34A (site-directed mutagenesis, almost inactive mutant) [Skopelitou 2012]; S25A (site-directed mutagenesis, the mutant shows reduced glutathione transferase activity and increased glutatione peroxidase activity compared to the wild-type GSTH1-1) [Skopelitou 2012]
pH optimum in Agrobacterium tumefaciens: 6.5 (assay at) [Skopelitou 2012]
Temperature optimum in Agrobacterium tumefaciens: 37 °C (assay at) [Skopelitou 2012]
Crystal structure in Agrobacterium tumefaciens: AtuGSTH1-1 in complex with inhibitor S-(4-nitrobenzyl)-glutathione, hanging drop vapor diffusion method, mixing of 0.002 ml of 4.85 mg/ml protein in 15 mM Tris-HCl, pH 7.0, and 10 mM S-(4-nitrobenzyl)-glutathione, with 0.002 ml of well solution 1.4 M Na/K phosphate, pH 8.3, equilibration against 0.8 ml well solution, 16°C, X-ray diffraction structure determination and analysis at 1.4 A resolution [Skopelitou 2012]
Cloning in Agrobacterium tumefaciens: gene Atu3701, DNA and amino acid sequence determination and analysis, sequence comparison and phylogenetic analysis, expression of His-tagged wild-type and mutant AtuGSTH1-1s in Escherichia coli strain BL21 (DE3) [Skopelitou 2012]
Purification in Agrobacterium tumefaciens: recombinant His-tagged wild-type and mutant AtuGSTH1-1s from Escherichia coli strain BL21 (DE3) by nickel affinity chromatography [Skopelitou 2012]
Names used in Agrobacterium tumefaciens: AtuGSTH1-1 [Skopelitou 2012]

Protein in Plasmodium vivax: GST (Q0ZS46) (gene gst) [Na 2007]; GST (Q0ZS46) [Tripathi 2009]
Natural substrates and products in Plasmodium vivax: the enzyme is essential for parasite survival by protecting the parasite against oxidative stress and buffering the detoxification of heme-binding compounds [Na 2007]; the regulation of GST enzymatic activity through a dimer-tetramer transition via GSH binding is an exclusive feature of Plasmodium, three-dimensional modeling, overview [Tripathi 2009]
Substrates and products in Plasmodium vivax: glutathione + 1,2-dichloro-4-nitrobenzene -> ? (low activity compared to 1-chloro-2,4-dinitrobenzene) [Na 2007]; glutathione + 1-chloro-2,4-dinitrobenzene -> chloride + 2,4-dinitrophenyl-glutathione (preferred substrate) [Na 2007]; glutathione + ethacrynic acid -> ? (low activity compared to 1-chloro-2,4-dinitrobenzene) [Na 2007]; 2-nitrophenyl acetate, bromosulfophthalein, and cumene hydroperoxide are poor substrates, overview [Na 2007]; glutathione + 1-chloro-2,4-dinitrobenzene -> S-(2,4-dinitrophenyl)glutathione + HCl [Tripathi 2009]
Inhibitors (-) in Plasmodium vivax: presence of salts effectively inhibits PvGST enzymatic activity by quenching the nucleophilicity of the thiolate anion of GSH, relative decrease in descending order MgCl2, MgSO4, NaCl, Na2SO4 [Tripathi 2009]
KM in Plasmodium vivax: 0.17 mM for glutathione (pH 8.0, 37°C, recombinant enzyme) [Na 2007]; 2.1 mM for 1-chloro-2,4-dinitrobenzene (pH 8.0, 37°C, recombinant enzyme) [Na 2007]
Specific activity in Plasmodium vivax: 0.21 µmol/min/mg (purified recombinant enzyme, substrate ethacrynic acid) [Na 2007]; 0.58 µmol/min/mg (purified recombinant enzyme, substrate 1,2-dichloro-4-nitrobenzene) [Na 2007]; 34.7 µmol/min/mg (purified recombinant enzyme, substrate 1-chloro-2,4-dinitrobenzene) [Na 2007]
Variants in Plasmodium vivax: enzyme immobilization by glutaraldehyde cross-linking, overview [Tripathi 2009]
Subunits in Plasmodium vivax: dimer (2 * 25000, recombinant enzyme, SDS-PAGE) [Na 2007]; dimer or tetramer (x * 25000, recombinant enzyme, SDS-PAGE) [Tripathi 2009]; unfolding behavior of Plasmodium vivax GST is significantly different from Plasmodium falciparum GST, the unfolding pathway of Plasmodium vivax GST is non-cooperative with stabilization of an inactive dimeric intermediate. The absence of any compact folded monomeric intermediate during the unfolding transition suggests that inter-subunit interactions play an important role in stabilizing the protein, overview. Three-dimensional modeling, overview [Tripathi 2009]
Molecular weight in Plasmodium vivax: 25000 Da (2 * 25000, recombinant enzyme, SDS-PAGE) [Na 2007]; 50000 Da (recombinant enzyme, gel filtration) [Na 2007]; 25000 Da (x * 25000, recombinant enzyme, SDS-PAGE) [Tripathi 2009]; 50000 Da (recombinant dimeric enzyme, gel filtration) [Tripathi 2009]; 100000 Da (recombinant tetrameric enzyme, gel filtration) [Tripathi 2009]
pH optimum in Plasmodium vivax: 8 (recombinant enzyme) [Na 2007]; 8 (assay at) [Tripathi 2009]
Temperature optimum in Plasmodium vivax: 37 °C (assay at) [Na 2007]; 25 °C (assay at) [Tripathi 2009]
Thermal stability in Plasmodium vivax: 4 °C (purified recombinant enzyme, quite stable) [Na 2007]; 37 °C (purified recombinant enzyme, rapid decrease in activity) [Na 2007]
Stability in Plasmodium vivax: unfolding behavior of Plasmodium vivax GST is significantly different from Plasmodium falciparum GST, the unfolding pathway of Plasmodium vivax GST is non-cooperative with stabilization of an inactive dimeric intermediate [Tripathi 2009]
Cloning in Plasmodium vivax: gene gst, DNA and amino acid sequence determination and analysis, expression of wild-type enzyme in Escherichia coli strain DH5alpha, expression of His-tagged enzyme in Escherichia coli strain M15 [Na 2007]
Purification in Plasmodium vivax: recombinant His-tagged enzyme from Escherichia coli strain M15 by nickel affinity chromatography, recombinant enzyme from Escherichia coli strain DH5alpha by gel filtration [Na 2007]
Application in Plasmodium vivax: drug development (the enzyme is a target for drug development against the parasite) [Na 2007]; drug development (glutathione S-transferases of Plasmodium parasites are potential targets for antimalarial drug and vaccine development) [Tripathi 2009]
Names used in Plasmodium vivax: glutathione S-transferase [Na 2007, Tripathi 2009]; GST [Na 2007, Tripathi 2009]

Protein in Acidovorax sp. KKS102: K0IAU2 [Shehu 2018]
Substrates and products in Acidovorax sp. KKS102: glutathione + 1-chloro-2,4-dinitrobenzene -> chloride + 2,4-dinitrophenyl-glutathione [Shehu 2018]; glutathione + 4-nitrobenzyl chloride -> ? (best substrate) [Shehu 2018]; glutathione + cumene hydroperoxide -> ? [Shehu 2018]; glutathione + ethacrynic acid -> ? [Shehu 2018]; glutathione + hydrogen peroxide -> ? [Shehu 2018]; the enzyme also displays dehalogenation function against dichloroacetate, permethrin, and dieldrin [Shehu 2018]
KM in Acidovorax sp. KKS102: 466.1 mM for glutathione (mutant enzyme Y12C, pH and temperature not specified in the publication) [Shehu 2018]; 532.43 mM for glutathione (wild type enzyme, pH and temperature not specified in the publication) [Shehu 2018]; 773.44 mM for 4-nitrobenzyl chloride (mutant enzyme Y12C, pH and temperature not specified in the publication) [Shehu 2018]; 1727 mM for 4-nitrobenzyl chloride (wild type enzyme, pH and temperature not specified in the publication) [Shehu 2018]
kcat in Acidovorax sp. KKS102: 0.022 s-1 for glutathione (mutant enzyme Y12C, pH and temperature not specified in the publication) [Shehu 2018]; 0.083 s-1 for 4-nitrobenzyl chloride (mutant enzyme Y12C, pH and temperature not specified in the publication) [Shehu 2018]; 0.086 s-1 for glutathione (wild type enzyme, pH and temperature not specified in the publication) [Shehu 2018]; 0.27 s-1 for 4-nitrobenzyl chloride (wild type enzyme, pH and temperature not specified in the publication) [Shehu 2018]
kcat/KM in Acidovorax sp. KKS102: 0.048 mM-1 s-1 for glutathione (mutant enzyme Y12C, pH and temperature not specified in the publication) [Shehu 2018]; 0.107 mM-1 s-1 for 4-nitrobenzyl chloride (mutant enzyme Y12C, pH and temperature not specified in the publication) [Shehu 2018]; 0.158 mM-1 s-1 for 4-nitrobenzyl chloride (wild type enzyme, pH and temperature not specified in the publication) [Shehu 2018]; 0.161 mM-1 s-1 for glutathione (wild type enzyme, pH and temperature not specified in the publication) [Shehu 2018]
Specific activity in Acidovorax sp. KKS102: 0.0091 µmol/min/mg (with 1-chloro-2,4-dinitrobenzene as substrate, mutant enzyme Y12C, pH and temperature not specified in the publication) [Shehu 2018]; 0.0159 µmol/min/mg (with 1-chloro-2,4-dinitrobenzene as substrate, wild type enzyme, pH and temperature not specified in the publication) [Shehu 2018]; 0.0301 µmol/min/mg (with hydrogen peroxide as substrate, mutant enzyme Y12C, pH and temperature not specified in the publication) [Shehu 2018]; 0.043 µmol/min/mg (with hydrogen peroxide as substrate, wild type enzyme, pH and temperature not specified in the publication) [Shehu 2018]; 0.0907 µmol/min/mg (with cumene hydroperoxide as substrate, mutant enzyme Y12C, pH and temperature not specified in the publication) [Shehu 2018]; 0.1396 µmol/min/mg (with cumene hydroperoxide as substrate, wild type enzyme, pH and temperature not specified in the publication) [Shehu 2018]; 0.1991 µmol/min/mg (with ethacrynic acid as substrate, mutant enzyme Y12C, pH and temperature not specified in the publication) [Shehu 2018]; 0.3001 µmol/min/mg (with ethacrynic acid as substrate, wild type enzyme, pH and temperature not specified in the publication) [Shehu 2018]; 0.7975 µmol/min/mg (with 4-nitrobenzyl chloride as substrate, mutant enzyme Y12C, pH and temperature not specified in the publication) [Shehu 2018]; 1.0628 µmol/min/mg (with 4-nitrobenzyl chloride as substrate, wild type enzyme, pH and temperature not specified in the publication) [Shehu 2018]
Variants in Acidovorax sp. KKS102: Y12C (the mutant displays low catalytic activity and dehalogenation function against all the substrates when compared with the wild type enzyme. The mutant displays a higher affinity for 4-nitrobenzyl chloride when compared with the wild type, however, no significant change in glutathione affinity is observed) [Shehu 2018]
Subunits in Acidovorax sp. KKS102: x * 25000, SDS-PAGE [Shehu 2018]
Cloning in Acidovorax sp. KKS102: expressed in Escherichia coli Rosettagami B (DE3) cells [Shehu 2018]
Purification in Acidovorax sp. KKS102: glutathione Sepharose column chromatography [Shehu 2018]
Names used in Acidovorax sp. KKS102: glutathione S-transferase [Shehu 2018]; GST [Shehu 2018]; KKSG9 [Shehu 2018]

Protein in Phaseolus vulgaris: french bean [Edwards 1996]; isozymes PvGSTF1-1, PvGSTU2-2 and PvGSTU3-3 [Chronopoulou 2012b]
Reaction and mechanism in Phaseolus vulgaris: RX + glutathione = HX + R-S-glutathione (substrate specificity and catalytic mechanism, overview) [Chronopoulou 2012b]
Substrates and products in Phaseolus vulgaris: glutathione + 1-chloro-2,4-dinitrobenzene -> S-2,4-dinitrophenylglutathione + HCl [Edwards 1996]; glutathione + fluorodifen -> 4-nitrophenol + 2-nitro-4-trifluoromethylphenol-glutathione [Edwards 1996]; (2,3-dichloro-4-[2-methylenebutyryl]phenoxy)acetic acid + glutathione -> ? (i.e. ethacrynic acid) [Chronopoulou 2012b]; 1-bromo-2,4-dinitrobenzene + glutathione -> S-(2,4-dinitrophenyl)glutathione + HBr [Chronopoulou 2012b]; 1-chloro-2,4-dinitrobenzene + glutathione -> S-(2,4-dinitrophenyl)glutathione + HCl [Chronopoulou 2012b]; 1-fluoro-2,4-dinitrobenzene + glutathione -> S-(2,4-dinitrophenyl)glutathione + HF [Chronopoulou 2012b]; 1-iodo-2,4-dinitrobenzene + glutathione -> S-(2,4-dinitrophenyl)glutathione + HI [Chronopoulou 2012b]; 2-hydroxyethyl disulfide + glutathione -> ? [Chronopoulou 2012b]; 4-chloro-7-nitrobenzofurazan + glutathione -> ? [Chronopoulou 2012b]; 4-nitrobenzyl chloride + glutathione -> S-(4-nitrobenzyl)glutathione + HCl [Chronopoulou 2012b]; alachlor + glutathione -> ? [Chronopoulou 2012b]; allyl isothiocyanate + glutathione -> ? [Chronopoulou 2012b]; atrazine + glutathione -> ? [Chronopoulou 2012b]; bromosulfophthalein + glutathione -> ? [Chronopoulou 2012b]; dehydroascorbate + glutathione -> ? [Chronopoulou 2012b]; fluazifop-p-butyl + glutathione -> ? [Chronopoulou 2012b]; fluorodifen + glutathione -> ? [Chronopoulou 2012b]; metolachlor + glutathione -> ? [Chronopoulou 2012b]; fluazifop-inducible glutathione transferase isozymes catalyze a broad range of reactions and exhibit quite varied substrate specificity, molecular modeling and structural analysis reveal key structural characteristics, isozynme substrate specificities and catalytic mechanism, overview. Only PvGSTU2-2 shows appreciable activity towards trans-2-nonenal, but the isozymes are also active with cumene hydroperoxide, tert-butyl hydroperoxide, and lauroyl peroxide, no activity of all isozymes with benzoyl peroxide [Chronopoulou 2012b]; phenethyl isothiocyanate + glutathione -> ? [Chronopoulou 2012b]; trans-2-nonenal + glutathione -> ? [Chronopoulou 2012b]; trans-4-phenyl-3-buten-2-one + glutathione -> ? [Chronopoulou 2012b]
KM in Phaseolus vulgaris: Michaelis-Menten steady-state kinetics [Chronopoulou 2012b]
Expression in Phaseolus vulgaris: up-regulated (treatment of Phaseolus vulgaris leaves with the aryloxyphenoxypropionic herbicide fluazifop-p-butyl, i.e. butyl 2-[4-[[5-(trifluoromethyl)-2-pyridinyl]oxy]phenoxy]propanoate, results in induction of three GST isozyme activities, i.e. PvGSTF1-1, PvGSTU2-2 and PvGSTU3-3) [Chronopoulou 2012b]
Source tissue in Phaseolus vulgaris: leaf [Chronopoulou 2012b]
pH optimum in Phaseolus vulgaris: 7 (assay at) [Chronopoulou 2012b]
Temperature optimum in Phaseolus vulgaris: 37 °C (assay at) [Chronopoulou 2012b]
Purification in Phaseolus vulgaris: native fluazifop-p-butyl-inducible GSTs PvGSTF1-1, PvGSTU2-2 and PvGSTU3-3 from leaves by glutathione affinity chromatography and dialysis [Chronopoulou 2012b]
Names used in Phaseolus vulgaris: GST [Chronopoulou 2012b]; PvGSTF1-1 [Chronopoulou 2012b]; PvGSTU2-2 [Chronopoulou 2012b]; PvGSTU3-3 [Chronopoulou 2012b]

References:
[Edwards 1996] Edwards, R. Characterization of glutathione transferases and glutathione peroxidases in pea (Pisum sativum) (1996), Physiol. Plant., 98, 594-604.
[Asaoka 1977a] Asaoka, K.; Ito, H.; Takahashi, K. Monkey glutathione S-aryltransferases. I. Tissue distribution and purification from the liver (1977), J. Biochem., 82, 973-981.
[Na 2007] Na, B.K.; Kang, J.M.; Kim, T.S.; Sohn, W.M. Plasmodium vivax: molecular cloning, expression and characterization of glutathione S-transferase (2007), Exp. Parasitol., 116, 414-418.
[Cannady 2006] Cannady, E.A.; Chien, C.; Jones, T.M.; Borel, A.G. In vitro metabolism of the epoxide substructure of cryptophycins by cytosolic glutathione S-transferase: species differences and stereoselectivity (2006), Xenobiotica, 36, 659-670.
[Wiktelius 2007] Wiktelius, E.; Stenberg, G. Novel class of glutathione transferases from cyanobacteria exhibit high catalytic activities towards naturally occurring isothiocyanates (2007), Biochem. J., 406, 115-123.
[Muleya 2008] Muleya, V.; Hayeshi, R.; Ranson, H.; Abegaz, B.; Bezabih, M.T.; Robert, M.; Ngadjui, B.T.; Ngandeu, F.; Mukanganyama, S. Modulation of Anopheles gambiae Epsilon glutathione transferase activity by plant natural products in vitro (2008), J. Enzyme Inhib. Med. Chem., 23, 391-399.
[Feil 2009] Feil, S.C.; Tang, J.; Hansen, G.; Gorman, M.A.; Wiktelius, E.; Stenberg, G.; Parker, M.W. Crystallization and preliminary X-ray analysis of glutathione transferases from cyanobacteria (2009), Acta Crystallogr. Sect. F, 65, 475-477.
[Tripathi 2009] Tripathi, T.; Na, B.K.; Sohn, W.M.; Becker, K.; Bhakuni, V. Structural, functional and unfolding characteristics of glutathione S-transferase of Plasmodium vivax (2009), Arch. Biochem. Biophys., 487, 115-122.
[Wang 2008b] Wang, Y.; Qiu, L.; Ranson, H.; Lumjuan, N.; Hemingway, J.; Setzer, W.N.; Meehan, E.J.; Chen, L. Structure of an insect epsilon class glutathione S-transferase from the malaria vector Anopheles gambiae provides an explanation for the high DDT-detoxifying activity (2008), J. Struct. Biol., 164, 228-235.
[Chronopoulou 2012b] Chronopoulou, E.; Madesis, P.; Asimakopoulou, B.; Platis, D.; Tsaftaris, A.; Labrou, N.E. Catalytic and structural diversity of the fluazifop-inducible glutathione transferases from Phaseolus vulgaris (2012), Planta, 235, 1253-1269.
[Skopelitou 2012] Skopelitou, K.; Dhavala, P.; Papageorgiou, A.C.; Labrou, N.E. A glutathione transferase from Agrobacterium tumefaciens reveals a novel class of bacterial GST superfamily (2012), PLoS ONE, 7, e34263.
[Uno 2013] Uno, Y.; Murayama, N.; Kunori, M.; Yamazaki, H. Systematic identification and characterization of glutathione S-transferases in cynomolgus macaque (2013), Biochem. Pharmacol., 86, 679-690.
[Shehu 2018] Shehu, D.; Alias, Z. Functional role of Tyr12 in the catalytic activity of novel zeta-like glutathione S-transferase from Acidovorax sp. KKS102 (2018), Protein J., 37, 261-269 .